# Platelet-derived growth factor receptor alpha (gene PDGFRA, UniProt P20786, HMDBP12102); also called PDGF-R-alpha, PDGFR-alpha, Alpha platelet-derived growth factor receptor, Alpha-type platelet-derived growth factor receptor, CD140 antigen-like family member A, Platelet-derived growth factor alpha receptor

Organism: Rattus norvegicus
EC: 2.7.10.1
Specific function: Tyrosine-protein kinase that acts as a cell-surface receptor for PDGFA, PDGFB and PDGFC and plays an essential role in the regulation of embryonic development, cell proliferation, survival and chemotaxis. Depending on the context, promotes or inhibits cell proliferation and cell migration. Plays an important role in the differentiation of bone marrow-derived mesenchymal stem cells. Required for normal skeleton development and cephalic closure during embryonic development. Required for normal development of the mucosa lining the gastrointestinal tract, and for recruitment of mesenchymal cells and normal development of intestinal villi. Plays a role in cell migration and chemotaxis in wound healing. Plays a role in platelet activation, secretion of agonists from platelet granules, and in thrombin-induced platelet aggregation. Binding of its cognate ligands - homodimeric PDGFA, homodimeric PDGFB, heterodimers formed by PDGFA and PDGFB or homodimeric PDGFC -leads to the activation of several signaling cascades; the response depends on the nature of the bound ligand and is modulated by the formation of heterodimers between PDGFRA and PDGFRB. Phosphorylates PIK3R1, PLCG1, and PTPN11. Activation of PLCG1 leads to the production of the cellular signaling molecules diacylglycerol and inositol 1,4,5-trisphosphate, mobilization of cytosolic Ca(2+) and the activation of protein kinase C. Phosphorylates PIK3R1, the regulatory subunit of phosphatidylinositol 3-kinase, and thereby mediates activation of the AKT1 signaling pathway. Mediates activation of HRAS and of the MAP kinases MAPK1/ERK2 and/or MAPK3/ERK1. Promotes activation of STAT family members STAT1, STAT3 and STAT5A and/or STAT5B. Receptor signaling is down-regulated by protein phosphatases that dephosphorylate the receptor and its down-stream effectors, and by rapid internalization of the activated receptor (By similarity).
Domains: Pkinase_Tyr (PF07714), I-set (PF07679)

## Associated metabolites
Diacylglycerol

## Pathways
Calcium signaling pathway (map04020); Central carbon metabolism in cancer (map05230); Choline metabolism in cancer (map05231); EGFR tyrosine kinase inhibitor resistance (map01521); Endocytosis (map04144); Focal adhesion (map04510); Gap junction (map04540); Glioma (map05214); Human cytomegalovirus infection (map05163); JAK-STAT signaling pathway (map04630); MAPK signaling pathway (map04010); Melanoma (map05218); MicroRNAs in cancer (map05206); Phospholipase D signaling pathway (map04072); PI3K-Akt signaling pathway (map04151); Prostate cancer (map05215); Rap1 signaling pathway (map04015); Ras signaling pathway (map04014); Regulation of actin cytoskeleton (map04810)

## Gene Ontology
Biological process: white fat cell differentiation; multicellular organismal development; positive regulation of cell proliferation; brain development; aging; cellular response to reactive oxygen species; male gonad development; lung development; response to cytokine stimulus; response to estradiol stimulus; in utero embryonic development; response to organic substance; response to estrogen stimulus; face morphogenesis; palate development; cellular response to amino acid stimulus; extracellular matrix organization; odontogenesis of dentin-containing tooth; phosphatidylinositol-mediated signaling; response to hyperoxia; organ morphogenesis; elevation of cytosolic calcium ion concentration; anatomical structure morphogenesis; cellular response to interleukin-1; positive regulation of ERK1 and ERK2 cascade; estrogen metabolic process; cellular response to fibroblast growth factor stimulus; Leydig cell differentiation; adrenal gland development; retina vasculature development in camera-type eye; male genitalia development; positive regulation of fibroblast proliferation; inner ear development; positive regulation of cell migration; embryonic skeletal system morphogenesis; response to inorganic substance; wound healing; cell migration; response to hormone stimulus; skeletal system morphogenesis; positive regulation of peptidyl-tyrosine phosphorylation; negative regulation of platelet activation; female gonad development; platelet-derived growth factor receptor signaling pathway; peptidyl-tyrosine phosphorylation; hematopoietic progenitor cell differentiation; transmembrane receptor protein tyrosine kinase signaling pathway; protein autophosphorylation; embryonic cranial skeleton morphogenesis; luteinization; cardiac myofibril assembly; cell chemotaxis; embryonic digestive tract morphogenesis; lung growth; metanephric glomerular capillary formation; platelet aggregation; platelet-derived growth factor receptor-alpha signaling pathway; positive regulation of branching involved in lung morphogenesis; positive regulation of cell proliferation by VEGF-activated platelet derived growth factor receptor signaling pathway; positive regulation of kinase activity; positive regulation of phosphatidylinositol 3-kinase activity; positive regulation of phospholipase C activity; regulation of chemotaxis; regulation of mesenchymal stem cell differentiation; response to formaldehyde; signal transduction involved in regulation of gene expression
Cellular component: cytoplasm; plasma membrane; nucleus; axon; integral to plasma membrane; cell surface; Golgi apparatus; external side of plasma membrane; cilium; microvillus; intrinsic component of plasma membrane; protein-containing complex; receptor complex
Molecular function: ATP binding; protein homodimerization activity; protein kinase activity; platelet-derived growth factor receptor binding; growth factor binding; phosphatidylinositol 3-kinase binding; platelet-derived growth factor alpha-receptor activity; platelet-derived growth factor binding; protein-containing complex binding; transmembrane receptor protein tyrosine kinase activity; vascular endothelial growth factor binding; vascular endothelial growth factor-activated receptor activity

## References
PMID 2157969, PMID 8318539